Tetraacyldisaccharide 4'-kinase (gene LPXK, UniProt Q9ZMB1, HMDBP13718); also called Lipid A 4'-kinase

Organism: Helicobacter pylori J99
EC: 2.7.1.130
Specific function: Transfers the gamma-phosphate of ATP to the 4'-position of a tetraacyldisaccharide 1-phosphate intermediate (termed DS-1-P) to form tetraacyldisaccharide 1,4'-bis-phosphate (lipid IVA).
Domains: LpxK (PF02606)

Associated metabolites:
Lipid IVA

Pathways:
lipid IV(A) biosynthesis; Lipopolysaccharide biosynthesis (map00540)

Gene Ontology:
Biological process: lipid A biosynthetic process
Molecular function: ATP binding; tetraacyldisaccharide 4'-kinase activity

References:
PMID 9923682